PPIH (peptidylprolyl isomerase H (cyclophilin H))
Signalling relations curated in SPIKE. Organism: Homo sapiens.

- Interacts with: TNIK (Y2H) [PMID 17145710]; PRPF4 (IP) [PMID 12875835, 16189514]